Transport, Extracellular in Escherichia coli str. K-12 substr. MG1655
Subsystem of iJR904, a genome-scale metabolic model of Escherichia coli str. K-12 substr. MG1655. It holds 164 reactions and 179 genes.

- L-Alanine [extracellular space] + ATP [cytosol] + H2O [cytosol] → ADP [cytosol] + L-Alanine [cytosol] + H+ [cytosol] + Phosphate [cytosol]. L-alanine transport via ABC system, encoded by livG and livH and livF and livJ and livM. MetaNetX MNXR95703.
- 4-Aminobutanoate [extracellular space] + H+ [extracellular space] → 4-Aminobutanoate [cytosol] + H+ [cytosol]. 4 aminobutyrate reversible transport in via proton symport, encoded by gabP. Rhea 28916, 28917; MetaNetX MNXR94994.
- (S)-Propane-1,2-diol [extracellular space] ⇌ (S)-Propane-1,2-diol [cytosol]. S-Propane-1,2-diol facilitated transport, no gene assigned. MetaNetX MNXR94684.
- Acetaldehyde [extracellular space] ⇌ Acetaldehyde [cytosol]. Acetaldehyde reversible transport, no gene assigned. MetaNetX MNXR95212.
- N-Acetyl-D-glucosamine [extracellular space] + Phosphoenolpyruvate [cytosol] → N-Acetyl-D-glucosamine 6-phosphate [cytosol] + Pyruvate [cytosol]. N-Acetyl-D-glucosamine transport via PEP:Pyr PTS, encoded by (ptsH and crr and ptsI and ptsG) or (ptsH and ptsI and nagE). MetaNetX MNXR95253.
- H+ [extracellular space] + Pyruvate [extracellular space] ⇌ H+ [cytosol] + Pyruvate [cytosol]. Pyruvate transport in via proton symport, no gene assigned. MetaNetX MNXR103385.
- N-Acetyl-D-mannosamine [extracellular space] + Phosphoenolpyruvate [cytosol] → N-Acetyl-D-mannosamine 6-phosphate [cytosol] + Pyruvate [cytosol]. N-acetyl-D-mannosamine transport via PTS, encoded by ptsH and ptsI and manY and manX and manZ. MetaNetX MNXR95275.
- N-Acetylneuraminate [extracellular space] + H+ [extracellular space] → N-Acetylneuraminate [cytosol] + H+ [cytosol]. N-acetylneuraminate proton symport, encoded by nanT. Rhea 28990, 28989; MetaNetX MNXR95291.
- L-Arabinose [extracellular space] + ATP [cytosol] + H2O [cytosol] → ADP [cytosol] + L-Arabinose [cytosol] + H+ [cytosol] + Phosphate [cytosol]. L-arabinose transport via ABC system (EC 3.6.3.17), encoded by araG and (araH and araH) and araF. MetaNetX MNXR95935.
- L-Arabinose [extracellular space] + H+ [extracellular space] ⇌ L-Arabinose [cytosol] + H+ [cytosol]. L-arabinose transport via proton symport, encoded by araE. MetaNetX MNXR95936.
- Acetate [extracellular space] + H+ [extracellular space] ⇌ Acetate [cytosol] + H+ [cytosol]. Acetate reversible transport via proton symport, no gene assigned. MetaNetX MNXR95429.
- Adenine [extracellular space] + H+ [extracellular space] ⇌ Adenine [cytosol] + H+ [cytosol]. Adenine transport in via proton symport, encoded by xanP. Rhea 28722, 28720; MetaNetX MNXR95446.
- Adenosine [extracellular space] + H+ [extracellular space] → Adenosine [cytosol] + H+ [cytosol]. Adenosine transport in via proton symport, encoded by nupG or nupC. Rhea 29988, 29990; MetaNetX MNXR95461.
- Adenosine [extracellular space] + H+ [extracellular space] ⇌ Adenosine [cytosol] + H+ [cytosol]. Adenosine transport in via proton symport, encoded by xapB. Rhea 29988, 29990; MetaNetX MNXR95461.
- L-Arginine [extracellular space] + ATP [cytosol] + H2O [cytosol] → ADP [cytosol] + L-Arginine [cytosol] + H+ [cytosol] + Phosphate [cytosol]. L-arginine transport via ABC system (EC 3.6.3.21), encoded by (argT and hisM and hisQ and hisP) or (artJ and artM and artP and artQ). Rhea 29880, 29882; MetaNetX MNXR95952.
- 1,5-Diaminopentane [cytosol] + H+ [extracellular space] + L-Lysine [extracellular space] → 1,5-Diaminopentane [extracellular space] + H+ [cytosol] + L-Lysine [cytosol]. Lysine/Cadaverine antiporter, encoded by cadB. MetaNetX MNXR96445.
- H+ [extracellular space] + L-Lysine [extracellular space] ⇌ H+ [cytosol] + L-Lysine [cytosol]. L lysine reversible transport via proton symport, encoded by lysP. Rhea 28913, 28914; MetaNetX MNXR101266.
- L-Asparagine [extracellular space] + ATP [cytosol] + H2O [cytosol] → ADP [cytosol] + L-Asparagine [cytosol] + H+ [cytosol] + Phosphate [cytosol]. L-asparagine transport via ABC system, no gene assigned. MetaNetX MNXR96065.
- L-Asparagine [extracellular space] + H+ [extracellular space] ⇌ L-Asparagine [cytosol] + H+ [cytosol]. L asparagine reversible transport via proton symport, no gene assigned. MetaNetX MNXR96066.
- ATP [cytosol] + Cob(I)alamin [extracellular space] + H2O [cytosol] → ADP [cytosol] + Cob(I)alamin [cytosol] + H+ [cytosol] + Phosphate [cytosol]. Cob(1)alamin transport via ABC system (EC 3.6.3.33), encoded by btuD and btuF and btuB and btuC. MetaNetX MNXR96471.
- 2-Oxoglutarate [extracellular space] + H+ [extracellular space] ⇌ 2-Oxoglutarate [cytosol] + H+ [cytosol]. 2 oxoglutarate reversible transport via symport, encoded by kgtP. Rhea 29011, 29013; MetaNetX MNXR95661.
- Choline [extracellular space] + H+ [extracellular space] ⇌ Choline [cytosol] + H+ [cytosol]. Choline transport via proton symport, encoded by betT or yeaV. Rhea 28843, 28845; MetaNetX MNXR96692.
- CO2 [extracellular space] ⇌ CO2 [cytosol]. CO2 transporter via diffusion, no gene assigned. MetaNetX MNXR96810.
- L-Aspartate [extracellular space] + ATP [cytosol] + H2O [cytosol] → ADP [cytosol] + L-Aspartate [cytosol] + H+ [cytosol] + Phosphate [cytosol]. L-aspartate transport via ABC system (EC 3.6.3.21), encoded by gltK and gltJ and gltI and gltL. Rhea 29039, 29040; MetaNetX MNXR96103.
- Deoxycytidine [extracellular space] + H+ [extracellular space] → Deoxycytidine [cytosol] + H+ [cytosol]. Deoxycytidine transport in via proton symport, encoded by nupG or nupC. Rhea 29975, 29976; MetaNetX MNXR97209.
- 2-Dehydro-3-deoxy-D-gluconate [extracellular space] + H+ [extracellular space] ⇌ 2-Dehydro-3-deoxy-D-gluconate [cytosol] + H+ [cytosol]. 2-dehydro-3-deoxy-D-gluconate transport via proton symport, reversible, encoded by kdgT. Rhea 29945, 29943; MetaNetX MNXR138207.
- L-Carnitine [extracellular space] + Gamma-butyrobetaine [cytosol] → L-Carnitine [cytosol] + Gamma-butyrobetaine [extracellular space]. Carnitine/butyrobetaine antiporter, encoded by caiT. Rhea 29427, 29430; MetaNetX MNXR96908.
- Cytosine [extracellular space] + H+ [extracellular space] → Cytosine [cytosol] + H+ [cytosol]. Cytosine transport in via proton symport, encoded by codB. Rhea 29937, 29935; MetaNetX MNXR96929.
- L-Aspartate [extracellular space] + H+ [extracellular space] → L-Aspartate [cytosol] + H+ [cytosol]. L aspartate reversible transport via proton symport, encoded by gltP. MetaNetX MNXR96106.
- Deoxyguanosine [extracellular space] + H+ [extracellular space] → Deoxyguanosine [cytosol] + H+ [cytosol]. Deoxyguanosine transport in via proton symport, encoded by nupG. MetaNetX MNXR97325.
- L-Aspartate [extracellular space] + 2 H+ [extracellular space] → L-Aspartate [cytosol] + 2 H+ [cytosol]. Aspartate transport via proton symport (2 H), encoded by dctA. Rhea 29288, 29289; MetaNetX MNXR96104.
- Dihydroxyacetone [extracellular space] ⇌ Dihydroxyacetone [cytosol]. Dihydroxyacetone transport via facilitated diffusion, no gene assigned. MetaNetX MNXR97367.
- L-Aspartate [extracellular space] + 3 H+ [extracellular space] → L-Aspartate [cytosol] + 3 H+ [cytosol]. L-asparate transport via proton symport (3 H), encoded by dcuB or dcuA. MetaNetX MNXR96105.
- ATP [cytosol] + L-Cysteine [extracellular space] + H2O [cytosol] → ADP [cytosol] + L-Cysteine [cytosol] + H+ [cytosol] + Phosphate [cytosol]. L-cysteine transport via ABC system (EC 3.6.3.21), no gene assigned. Rhea 32798, 32796; MetaNetX MNXR97025.
- Cytidine [extracellular space] + H+ [extracellular space] → Cytidine [cytosol] + H+ [cytosol]. Cytidine transport in via proton symport, encoded by nupG or nupC. Rhea 29986, 29984; MetaNetX MNXR97044.
- Cytidine [extracellular space] + H+ [extracellular space] ⇌ Cytidine [cytosol] + H+ [cytosol]. Cytidine transport in via proton symport, encoded by xapB. Rhea 29986, 29984; MetaNetX MNXR97044.
- Deoxyadenosine [extracellular space] + H+ [extracellular space] → Deoxyadenosine [cytosol] + H+ [cytosol]. Deoxyadenosine transport in via proton symport, encoded by nupG or nupC. Rhea 29982, 29979; MetaNetX MNXR97080.
- D-Alanine [extracellular space] + H+ [extracellular space] ⇌ D-Alanine [cytosol] + H+ [cytosol]. D-alanine transport via proton symport, encoded by cycA. Rhea 28903, 28904; MetaNetX MNXR97135.
- Deoxyinosine [extracellular space] + H+ [extracellular space] → Deoxyinosine [cytosol] + H+ [cytosol]. Deoxyinosine transport in via proton symport, encoded by nupG. Rhea 29971, 29972; MetaNetX MNXR97465.
- Meso-2,6-Diaminoheptanedioate [extracellular space] + ATP [cytosol] + H2O [cytosol] → Meso-2,6-Diaminoheptanedioate [cytosol] + ADP [cytosol] + H+ [cytosol] + Phosphate [cytosol]. M-diaminopimelic acid ABC transport, no gene assigned. MetaNetX MNXR97146.
- Ethanol [extracellular space] + H+ [extracellular space] ⇌ Ethanol [cytosol] + H+ [cytosol]. Ethanol reversible transport via proton symport, no gene assigned. MetaNetX MNXR97981.
- H+ [extracellular space] + D-Serine [extracellular space] ⇌ H+ [cytosol] + D-Serine [cytosol]. D-serine transport via proton symport, encoded by cycA. MetaNetX MNXR97798.
- Deoxyuridine [extracellular space] + H+ [extracellular space] → Deoxyuridine [cytosol] + H+ [cytosol]. Deoxyuridine transport in via proton symport, encoded by nupG or nupC. Rhea 29970, 29969; MetaNetX MNXR97820.
- H+ [extracellular space] + D-Lactate [extracellular space] ⇌ H+ [cytosol] + D-Lactate [cytosol]. D lactate transport via proton symport, encoded by glcA or lldP. MetaNetX MNXR97838.
- ATP [cytosol] + Fe2+ [extracellular space] + H2O [cytosol] → ADP [cytosol] + Fe2+ [cytosol] + H+ [cytosol] + Phosphate [cytosol]. Iron (II) transport via ABC system, encoded by feoB. MetaNetX MNXR99504.
- Formate [extracellular space] ⇌ Formate [cytosol]. Formate transport via diffusion, encoded by focB or focA. Rhea 29681, 29680; MetaNetX MNXR99620.
- D-Fructose [extracellular space] + Phosphoenolpyruvate [cytosol] → D-Fructose 1-phosphate [cytosol] + Pyruvate [cytosol]. D-fructose transport via PEP:Pyr PTS, encoded by ptsH and ptsI and fruA and fruB. MetaNetX MNXR99661.
- D-Fructose [extracellular space] + Phosphoenolpyruvate [cytosol] → D-Fructose 6-phosphate [cytosol] + Pyruvate [cytosol]. Fructose transport via PEP:Pyr PTS (f6p generating), encoded by ptsH and ptsI and manY and manZ and manX. MetaNetX MNXR99662.
- L-Fucose 1-phosphate [extracellular space] + 2 Phosphate [cytosol] → L-Fucose 1-phosphate [cytosol] + 2 Phosphate [extracellular space]. Fucose 1-phosphate transport via phosphate antiport, encoded by uhpT. MetaNetX MNXR143110.
- L-Fucose [extracellular space] + H+ [extracellular space] ⇌ L-Fucose [cytosol] + H+ [cytosol]. L-fucose transport via proton symport, encoded by fucP. MetaNetX MNXR99703.
- Fumarate [extracellular space] + 2 H+ [extracellular space] → Fumarate [cytosol] + 2 H+ [cytosol]. Fumarate transport via proton symport (2 H), encoded by dctA. Rhea 29332, 29334; MetaNetX MNXR99711.
- Fumarate [extracellular space] + Succinate [cytosol] ⇌ Fumarate [cytosol] + Succinate [extracellular space]. Succinate:fumarate antiporter, encoded by dcuA or dcuC or dcuB. Rhea 29326, 29324; MetaNetX MNXR104633.
- 2 H+ [extracellular space] + Succinate [extracellular space] → 2 H+ [cytosol] + Succinate [cytosol]. Succinate transport via proton symport (2 H), encoded by dctA. Rhea 29305, 29306; MetaNetX MNXR104620.
- Citrate [extracellular space] + Succinate [cytosol] → Citrate [cytosol] + Succinate [extracellular space]. Citrate transport via succinate antiport, encoded by citT. Rhea 28837, 28836; MetaNetX MNXR96752.
- 3 H+ [extracellular space] + Succinate [extracellular space] → 3 H+ [cytosol] + Succinate [cytosol]. Succintate transport via proton symport (3 H), encoded by dcuB or dcuA. MetaNetX MNXR104621.
- H+ [cytosol] + Succinate [cytosol] → H+ [extracellular space] + Succinate [extracellular space]. Succinate transport via proton symport, encoded by dcuC. MetaNetX MNXR104622.
- Fumarate [extracellular space] + 3 H+ [extracellular space] → Fumarate [cytosol] + 3 H+ [cytosol]. Fumarate transport via proton symport (3 H), encoded by dcuB or dcuC or dcuA. MetaNetX MNXR99712.
- D-Glucose 6-phosphate [extracellular space] + 2 Phosphate [cytosol] → D-Glucose 6-phosphate [cytosol] + 2 Phosphate [extracellular space]. Glucose-6-phosphate transport via phosphate antiport, encoded by uhpT. MetaNetX MNXR99913.
- D-Galactonate [extracellular space] + H+ [extracellular space] ⇌ D-Galactonate [cytosol] + H+ [cytosol]. D-galactonate transport via proton symport, reversible, encoded by dgoT. Rhea 29836, 29838; MetaNetX MNXR99960.
- Galactitol [extracellular space] + Phosphoenolpyruvate [cytosol] → Galactitol 1-phosphate [cytosol] + Pyruvate [cytosol]. Galactitol transport via PEP:Pyr PTS, encoded by ptsH and gatC and gatA and ptsI and gatB. MetaNetX MNXR100018.
- D-Galacturonate [extracellular space] + H+ [extracellular space] ⇌ D-Galacturonate [cytosol] + H+ [cytosol]. D-galacturonate transport via proton symport, reversible, encoded by exuT. MetaNetX MNXR100020.
- ATP [cytosol] + D-Galactose [extracellular space] + H2O [cytosol] → ADP [cytosol] + D-Galactose [cytosol] + H+ [cytosol] + Phosphate [cytosol]. D-galactose transport via ABC system (EC 3.6.3.17), encoded by mglC and mglB and mglA. MetaNetX MNXR100023.
- D-Galactose [extracellular space] + H+ [extracellular space] → D-Galactose [cytosol] + H+ [cytosol]. D galactose transport in via proton symport, encoded by galP. Rhea 29019, 29022; MetaNetX MNXR100026.
- D-Glucosamine [extracellular space] + Phosphoenolpyruvate [cytosol] → D-Glucosamine 6-phosphate [cytosol] + Pyruvate [cytosol]. D-glucosamine transport via PEP:Pyr PTS, encoded by ptsH and ptsI and manY and manX and manZ. MetaNetX MNXR100034.
- D-Glucuronate [extracellular space] + H+ [extracellular space] ⇌ D-Glucuronate [cytosol] + H+ [cytosol]. D-glucuronate transport via proton symport, reversible, encoded by exuT or kdgT. Rhea 28956, 28958; MetaNetX MNXR100234.
- D-Glucose [extracellular space] + Phosphoenolpyruvate [cytosol] → D-Glucose 6-phosphate [cytosol] + Pyruvate [cytosol]. D-glucose transport via PEP:Pyr PTS, encoded by (ptsH and crr and ptsI and ptsG) or (ptsH and ptsI and manY and manX and manZ) or (malX and ptsH and crr and ptsI). MetaNetX MNXR100237.
- D-Gluconate [extracellular space] + H+ [extracellular space] ⇌ D-Gluconate [cytosol] + H+ [cytosol]. D-gluconate transport via proton symport, reversible, encoded by idnT or gntT or gntP. Rhea 28834, 28831; MetaNetX MNXR100209.
- D-Glucose [extracellular space] + H+ [extracellular space] → D-Glucose [cytosol] + H+ [cytosol]. D-glucose transport in via proton symport, encoded by galP. MetaNetX MNXR100238.
- ATP [cytosol] + L-Glutamine [extracellular space] + H2O [cytosol] → ADP [cytosol] + L-Glutamine [cytosol] + H+ [cytosol] + Phosphate [cytosol]. L-glutamine transport via ABC system (EC 3.6.3.21), encoded by glnP and glnH and glnQ. Rhea 29895, 29897; MetaNetX MNXR100258.
- Guanine [extracellular space] ⇌ Guanine [cytosol]. Guanine transport, no gene assigned. MetaNetX MNXR100465.
- ATP [cytosol] + L-Glutamate [extracellular space] + H2O [cytosol] → ADP [cytosol] + L-Glutamate [cytosol] + H+ [cytosol] + Phosphate [cytosol]. L-glutamate transport via ABC system (EC 3.6.3.21), encoded by gltK and gltJ and gltI and gltL. Rhea 29038, 29035; MetaNetX MNXR100299.
- L-Glutamate [extracellular space] + H+ [extracellular space] ⇌ L-Glutamate [cytosol] + H+ [cytosol]. L glutamate transport via proton symport  reversible, encoded by gltP. MetaNetX MNXR100300.
- H2O [extracellular space] ⇌ H2O [cytosol]. H2O transport via diffusion, no gene assigned. Rhea 29668, 29669; MetaNetX MNXR98641.
- L-Glutamate [extracellular space] + Sodium [extracellular space] → L-Glutamate [cytosol] + Sodium [cytosol]. Na+/glutamate symport, encoded by gltS. Rhea 29034, 29033; MetaNetX MNXR100285.
- D-Glyceraldehyde [extracellular space] ⇌ D-Glyceraldehyde [cytosol]. Glyceraldehyde facilitated diffusion, encoded by glpF. MetaNetX MNXR100311.
- H+ [extracellular space] + Hexadecanoate (n-C16:0) [extracellular space] → H+ [cytosol] + Hexadecanoate (n-C16:0) [cytosol]. Hexadecanoate transport via proton symport, encoded by fadL. MetaNetX MNXR100583.
- ATP [cytosol] + Glycerol 3-phosphate [extracellular space] + H2O [cytosol] → ADP [cytosol] + Glycerol 3-phosphate [cytosol] + H+ [cytosol] + Phosphate [cytosol]. Sn-Glycerol 3-phosphate transport via ABC system (EC 3.6.3.20), encoded by ugpE and ugpB and ugpA and ugpC. Rhea 21669, 21670; MetaNetX MNXR100320.
- Glycerol 3-phosphate [extracellular space] + Phosphate [cytosol] → Glycerol 3-phosphate [cytosol] + Phosphate [extracellular space]. Glycerol-3-phosphate : phosphate antiporter, encoded by glpT. Rhea 29016, 29015; MetaNetX MNXR100321.
- ATP [cytosol] + H2O [cytosol] + L-Histidine [extracellular space] → ADP [cytosol] + H+ [cytosol] + L-Histidine [cytosol] + Phosphate [cytosol]. L-histidine transport via ABC system (EC 3.6.3.21), encoded by hisJ and hisQ and hisM and hisP. Rhea 29893, 29894; MetaNetX MNXR100644.
- H+ [extracellular space] + L-Histidine [extracellular space] ⇌ H+ [cytosol] + L-Histidine [cytosol]. L histidine reversible transport via proton symport, encoded by aroP. Rhea 37049, 37050; MetaNetX MNXR100645.
- Glycolate [extracellular space] + H+ [extracellular space] ⇌ Glycolate [cytosol] + H+ [cytosol]. Glycolate transport via proton symport, reversible, encoded by lldP or glcA. Rhea 29414, 29413; MetaNetX MNXR100334.
- Glycerol [cytosol] ⇌ Glycerol [extracellular space]. Glycerol transport via channel, encoded by glpF. Rhea 29676, 29678; MetaNetX MNXR100343.
- Glycine [extracellular space] + H+ [extracellular space] ⇌ Glycine [cytosol] + H+ [cytosol]. Glycine reversible transport via proton symport, encoded by yeaV or cycA or yaaJ. Rhea 28901, 28902; MetaNetX MNXR100368.
- Guanosine [extracellular space] + H+ [extracellular space] → Guanosine [cytosol] + H+ [cytosol]. Guanosine transport in via proton symport, encoded by nupG. MetaNetX MNXR100434.
- Hypoxanthine [extracellular space] ⇌ Hypoxanthine [cytosol]. Hypoxanthine transport, no gene assigned. MetaNetX MNXR100749.
- H+ [extracellular space] + L-Idonate [extracellular space] ⇌ H+ [cytosol] + L-Idonate [cytosol]. L-idonate transport via proton symport, reversible (EC 3.6.3), encoded by idnT. Rhea 29572, 29573; MetaNetX MNXR100803.
- ATP [cytosol] + H2O [cytosol] + L-Isoleucine [extracellular space] → ADP [cytosol] + H+ [cytosol] + L-Isoleucine [cytosol] + Phosphate [cytosol]. L-isoleucine transport via ABC system, encoded by livG and livJ and livH and livF and livM. Rhea 29820, 29819; MetaNetX MNXR100821.
- H+ [extracellular space] + L-Isoleucine [extracellular space] ⇌ H+ [cytosol] + L-Isoleucine [cytosol]. L isoleucine reversible transport via proton symport, encoded by brnQ. MetaNetX MNXR100822.
- H+ [extracellular space] + Indole [extracellular space] ⇌ H+ [cytosol] + Indole [cytosol]. Indole transport via proton symport, reversible, encoded by mtr. Rhea 29228, 29227; MetaNetX MNXR100835.
- ATP [cytosol] + H2O [cytosol] + Potassium [extracellular space] → ADP [cytosol] + H+ [cytosol] + Potassium [cytosol] + Phosphate [cytosol]. Potassium ABC transporter (EC 3.6.3.10, 3.6.3.12), encoded by kdpA and kdpB and kdpC. Rhea 16777, 16778; MetaNetX MNXR100657.
- H+ [extracellular space] + Potassium [extracellular space] ⇌ H+ [cytosol] + Potassium [cytosol]. Potassium reversible transport  via proton symport, encoded by trkG or trkH. Rhea 28490, 28493; MetaNetX MNXR100951.
- H+ [extracellular space] + Inosine [extracellular space] → H+ [cytosol] + Inosine [cytosol]. Inosine transport in via proton symport, encoded by nupG. Rhea 29965, 29964; MetaNetX MNXR100850.
- H+ [extracellular space] + Inosine [extracellular space] ⇌ H+ [cytosol] + Inosine [cytosol]. Inosine transport in via proton symport, encoded by xapB. Rhea 29965, 29964; MetaNetX MNXR100850.
- H+ [extracellular space] + Lactose [extracellular space] ⇌ H+ [cytosol] + Lactose [cytosol]. Lactose transport via proton symport, encoded by lacY. Rhea 28869, 28868; MetaNetX MNXR101025.
- H+ [extracellular space] + Melibiose [extracellular space] → H+ [cytosol] + Melibiose [cytosol]. Melibiose transport in via symport, encoded by melB. MetaNetX MNXR138587.
- ATP [cytosol] + H2O [cytosol] + L-Leucine [extracellular space] → ADP [cytosol] + H+ [cytosol] + L-Leucine [cytosol] + Phosphate [cytosol]. L-leucine transport via ABC system, encoded by (livG and livJ and livH and livF and livM) or (livG and livF and livH and livK and livM). Rhea 29810, 29808; MetaNetX MNXR101054.
- H+ [extracellular space] + L-Leucine [extracellular space] ⇌ H+ [cytosol] + L-Leucine [cytosol]. L leucine reversible transport via proton symport, encoded by brnQ. MetaNetX MNXR101055.
- ATP [cytosol] + H2O [cytosol] + D-Methionine [extracellular space] → ADP [cytosol] + H+ [cytosol] + D-Methionine [cytosol] + Phosphate [cytosol]. D-methionine transport via ABC system, encoded by metQ and metN and metI. Rhea 29770, 29767; MetaNetX MNXR101472.
- ATP [cytosol] + H2O [cytosol] + L-Methionine [extracellular space] → ADP [cytosol] + H+ [cytosol] + L-Methionine [cytosol] + Phosphate [cytosol]. L-methionine transport via ABC system, encoded by metQ and metN and metI. Rhea 29780, 29779; MetaNetX MNXR101489.
- ATP [cytosol] + H2O [cytosol] + L-Lysine [extracellular space] → ADP [cytosol] + H+ [cytosol] + L-Lysine [cytosol] + Phosphate [cytosol]. L-lysine transport via ABC system (EC 3.6.3.21), encoded by argT and hisM and hisQ and hisP. Rhea 29887, 29888; MetaNetX MNXR101265.
- H+ [extracellular space] + L-Lactate [extracellular space] ⇌ H+ [cytosol] + L-Lactate [cytosol]. L lactate reversible transport via proton symport, encoded by lldP or glcA. Rhea 29418, 29415; MetaNetX MNXR101277.
- D-Mannitol [extracellular space] + Phosphoenolpyruvate [cytosol] → D-Mannitol 1-phosphate [cytosol] + Pyruvate [cytosol]. Mannitol transport via PEP:Pyr PTS, encoded by ptsH and ptsI and mtlA. MetaNetX MNXR101677.
- ATP [cytosol] + H2O [cytosol] + Maltohexaose [extracellular space] → ADP [cytosol] + H+ [cytosol] + Maltohexaose [cytosol] + Phosphate [cytosol]. Maltohexaose transport via ABC system, encoded by malG and malK and malF and lamB and malE. MetaNetX MNXR101353.
- ATP [cytosol] + H2O [cytosol] + Maltopentaose [extracellular space] → ADP [cytosol] + H+ [cytosol] + Maltopentaose [cytosol] + Phosphate [cytosol]. Maltopentaose transport via ABC system, encoded by malK and malG and malF and lamB and malE. MetaNetX MNXR101355.
- ATP [cytosol] + H2O [cytosol] + Maltotriose [extracellular space] → ADP [cytosol] + H+ [cytosol] + Maltotriose [cytosol] + Phosphate [cytosol]. Maltotriose transport via ABC system (EC 3.6.3), encoded by malG and malK and malF and lamB and malE. MetaNetX MNXR101358.
- ATP [cytosol] + H2O [cytosol] + Maltotetraose [extracellular space] → ADP [cytosol] + H+ [cytosol] + Maltotetraose [cytosol] + Phosphate [cytosol]. Maltotetraose transport via ABC system (EC 3.6.3), encoded by malK and malG and malF and lamB and malE. MetaNetX MNXR101360.
- ATP [cytosol] + H2O [cytosol] + Maltose [extracellular space] → ADP [cytosol] + H+ [cytosol] + Maltose [cytosol] + Phosphate [cytosol]. Maltose transport via ABC system (EC 3.6.3.19), encoded by malK and malG and malF and lamB and malE. Rhea 22134, 22135; MetaNetX MNXR101362.
- Maltose [extracellular space] + Phosphoenolpyruvate [cytosol] → Maltose 6'-phosphate [cytosol] + Pyruvate [cytosol]. Maltose transport via PEP:Pyr PTS, encoded by malX and ptsH and crr and ptsI and lamB. MetaNetX MNXR101363.
- 2 H+ [extracellular space] + L-Malate [extracellular space] → 2 H+ [cytosol] + L-Malate [cytosol]. Malate transport via proton symport (2 H), encoded by dctA. Rhea 29341, 29340; MetaNetX MNXR101370.
- 3 H+ [extracellular space] + L-Malate [extracellular space] → 3 H+ [cytosol] + L-Malate [cytosol]. Malate transport via proton symport (3 H), encoded by dcuB or dcuA. MetaNetX MNXR101371.
- D-Mannose 6-phosphate [extracellular space] + 2 Phosphate [cytosol] → D-Mannose 6-phosphate [cytosol] + 2 Phosphate [extracellular space]. Mannose-6-phosphate transport via phosphate antiport, encoded by uhpT. MetaNetX MNXR101384.
- Nicotinate [extracellular space] → Nicotinate [cytosol]. Nicotinic acid transport, no gene assigned. MetaNetX MNXR101808.
- D-Mannose [extracellular space] + Phosphoenolpyruvate [cytosol] → D-Mannose 6-phosphate [cytosol] + Pyruvate [cytosol]. D-mannose transport via PEP:Pyr PTS, encoded by ptsH and ptsI and manY and manZ and manX. MetaNetX MNXR101401.
- H+ [extracellular space] + Sodium [cytosol] ⇌ H+ [cytosol] + Sodium [extracellular space]. Sodium proton antiporter  HNA is 11, encoded by chaA. Rhea 29422, 29420; MetaNetX MNXR101803.
- 3 H+ [extracellular space] + 2 Sodium [cytosol] → 3 H+ [cytosol] + 2 Sodium [extracellular space]. Sodium proton antiporter (H:NA is 1.5), encoded by nhaB. Rhea 29249, 29250; MetaNetX MNXR101914.
- 2 H+ [extracellular space] + Sodium [cytosol] → 2 H+ [cytosol] + Sodium [extracellular space]. Sodium proton antiporter (H:NA is 2), encoded by nhaA. Rhea 29252, 29251; MetaNetX MNXR101915.
- Ammonium [extracellular space] ⇌ Ammonium [cytosol]. Ammonia reversible transport, encoded by amtB. Rhea 28749, 28748; MetaNetX MNXR101950.
- NMN [extracellular space] → NMN [cytosol]. NMN permease, encoded by pnuC. Rhea 28485, 28483; MetaNetX MNXR101972.
- H2O [cytosol] + NMN [extracellular space] → H+ [cytosol] + Nicotinamide [cytosol] + Alpha-D-Ribose 5-phosphate [cytosol]. NMN transport via NMN glycohydrolase (EC 3.2.2.14), no gene assigned. MetaNetX MNXR101974.
- H+ [extracellular space] + L-Phenylalanine [extracellular space] ⇌ H+ [cytosol] + L-Phenylalanine [cytosol]. L phenylalanine reversible transport via proton symport, encoded by aroP or pheP. Rhea 28926, 28923; MetaNetX MNXR102635.
- O2 [extracellular space] ⇌ O2 [cytosol]. O2 transport  diffusion, no gene assigned. MetaNetX MNXR102090.
- ATP [cytosol] + H2O [cytosol] + Phosphate [extracellular space] → ADP [cytosol] + H+ [cytosol] + 2 Phosphate [cytosol]. Phosphate transport via ABC system (EC 3.6.3.27), encoded by pstB and pstC and pstA and pstS. Rhea 24441, 24442; MetaNetX MNXR102870.
- H+ [extracellular space] + Phosphate [extracellular space] ⇌ H+ [cytosol] + Phosphate [cytosol]. Phosphate reversible transport via symport, encoded by pitA or pitB. Rhea 29939, 29941; MetaNetX MNXR102872.
- H+ [extracellular space] + Octadecanoate (n-C18:0) [extracellular space] → H+ [cytosol] + Octadecanoate (n-C18:0) [cytosol]. Octadecanoate transport via proton symport, encoded by fadL. MetaNetX MNXR102142.
- Sodium [extracellular space] + (R)-Pantothenate [extracellular space] → Sodium [cytosol] + (R)-Pantothenate [cytosol]. Pantothenate sodium symporter, encoded by panF. Rhea 29927, 29930; MetaNetX MNXR103054.
- ATP [cytosol] + H2O [cytosol] + L-Proline [extracellular space] → ADP [cytosol] + H+ [cytosol] + Phosphate [cytosol] + L-Proline [cytosol]. L-proline transport via ABC system, encoded by proX and proV and proW. Rhea 29816, 29817; MetaNetX MNXR103210.
- H+ [extracellular space] + L-Proline [extracellular space] ⇌ H+ [cytosol] + L-Proline [cytosol]. L proline reversible transport via proton symport, encoded by proP. Rhea 28963, 28964; MetaNetX MNXR103211.
- Sodium [extracellular space] + L-Proline [extracellular space] → Sodium [cytosol] + L-Proline [cytosol]. Na+/Proline-L symporter, encoded by putP. Rhea 28968, 28969; MetaNetX MNXR103197.
- ATP [cytosol] + H2O [cytosol] + Putrescine [extracellular space] → ADP [cytosol] + H+ [cytosol] + Phosphate [cytosol] + Putrescine [cytosol]. Putrescine transport via ABC system (EC 3.6.3.31), encoded by (potG and potI and potF and potH) or (ydcV and ydcU and ydcS and ydcT) or (potD and potB and potC and potA). Rhea 29998, 29996; MetaNetX MNXR103338.
- Ornithine [cytosol] + Putrescine [extracellular space] ⇌ Ornithine [extracellular space] + Putrescine [cytosol]. Putrescine/ornithine antiporter, encoded by potE. Rhea 28828, 28830; MetaNetX MNXR103336.
- ATP [cytosol] + H2O [cytosol] + Ornithine [extracellular space] → ADP [cytosol] + H+ [cytosol] + Ornithine [cytosol] + Phosphate [cytosol]. Ornithine transport via ABC system (EC 3.6.3.21), encoded by argT and hisQ and hisM and hisP. Rhea 29883, 29885; MetaNetX MNXR102222.
- H+ [extracellular space] + Putrescine [extracellular space] ⇌ H+ [cytosol] + Putrescine [cytosol]. Putrescine transport in via proton symport, reversible, encoded by potE. Rhea 28891, 28892; MetaNetX MNXR103340.
- ATP [cytosol] + H2O [cytosol] + D-Ribose [extracellular space] → ADP [cytosol] + H+ [cytosol] + Phosphate [cytosol] + D-Ribose [cytosol]. D-ribose transport via ABC system (EC 3.6.3.17), encoded by (ytfR and yjfF and ytfT and ytfQ and ytfR) or (rbsC and rbsA and rbsB and rbsD). Rhea 29904, 29905; MetaNetX MNXR104034.
- Phosphoenolpyruvate [cytosol] + Trehalose [extracellular space] → Pyruvate [cytosol] + Alpha,alpha'-Trehalose 6-phosphate [cytosol]. Trehalose transport via PEP:Pyr PTS (EC 2.7.1.69), encoded by ptsH and crr and ptsI and treB. MetaNetX MNXR104931.
- H+ [extracellular space] + L-Rhamnose [extracellular space] → H+ [cytosol] + L-Rhamnose [cytosol]. L-rhamnose transport via proton symport, encoded by rhaT. Rhea 29949, 29950; MetaNetX MNXR104041.
- Phosphoenolpyruvate [cytosol] + Sucrose [extracellular space] → Pyruvate [cytosol] + Sucrose 6-phosphate [cytosol]. Sucrose transport via PEP:Pyr PTS, encoded by ptsH and crr and murP and ptsI. MetaNetX MNXR104643.
- ATP [cytosol] + H2O [cytosol] + Sulfate [extracellular space] → ADP [cytosol] + H+ [cytosol] + Phosphate [cytosol] + Sulfate [cytosol]. Sulfate transport via ABC system (EC 3.6.3.25), encoded by (cysA and cysP and cysW and cysU) or (cysA and cysW and cysU and cysZ and sbp). Rhea 10192, 10193; MetaNetX MNXR104655.
- H+ [extracellular space] + L-Tryptophan [extracellular space] ⇌ H+ [cytosol] + L-Tryptophan [cytosol]. L tryptophan reversible transport via proton symport, encoded by aroP or tnaB or mtr. Rhea 28882, 28881; MetaNetX MNXR104950.
- ATP [cytosol] + H2O [cytosol] + Thiosulfate [extracellular space] → ADP [cytosol] + H+ [cytosol] + Phosphate [cytosol] + Thiosulfate [cytosol]. Thiosulfate transport via ABC system (EC 3.6.3.25), encoded by (cysA and cysW and sbp and cysU) or (cysA and cysP and cysW and cysU). Rhea 29872, 29873; MetaNetX MNXR104964.
- H+ [extracellular space] + Tetradecanoate (n-C14:0) [extracellular space] → H+ [cytosol] + Tetradecanoate (n-C14:0) [cytosol]. Tetradecanoate transport via proton symport, encoded by fadL. MetaNetX MNXR104971.
- H+ [extracellular space] + L-Tyrosine [extracellular space] ⇌ H+ [cytosol] + L-Tyrosine [cytosol]. L tyrosine reversible transport via proton symport, encoded by pheP or aroP or tyrP. Rhea 28876, 28875; MetaNetX MNXR105003.
- ATP [cytosol] + H2O [cytosol] + Taurine [extracellular space] → ADP [cytosol] + H+ [cytosol] + Phosphate [cytosol] + Taurine [cytosol]. Taurine transport via ABC system (EC 3.6.3.36), encoded by tauA and tauC and tauB. Rhea 14614, 14615; MetaNetX MNXR104732.
- H+ [extracellular space] + Thymidine [extracellular space] → H+ [cytosol] + Thymidine [cytosol]. Thymidine transport in via proton symport, encoded by nupG or nupC. Rhea 29957, 29958; MetaNetX MNXR104818.
- H+ [extracellular space] + Thymidine [extracellular space] ⇌ H+ [cytosol] + Thymidine [cytosol]. Thymidine transport in via proton symport, encoded by xapB. Rhea 29957, 29958; MetaNetX MNXR104818.
- ATP [cytosol] + H2O [cytosol] + Thiamin [extracellular space] → ADP [cytosol] + H+ [cytosol] + Phosphate [cytosol] + Thiamin [cytosol]. Thiamine transport via ABC system, encoded by thiQ and thiP and thiB. MetaNetX MNXR138862.
- ATP [cytosol] + H2O [cytosol] + L-Threonine [extracellular space] → ADP [cytosol] + H+ [cytosol] + Phosphate [cytosol] + L-Threonine [cytosol]. L-threonine transport via ABC system, encoded by livG and livH and livJ and livF and livM. MetaNetX MNXR104849.
- H+ [extracellular space] + L-Threonine [extracellular space] ⇌ H+ [cytosol] + L-Threonine [cytosol]. L threonine reversible transport via proton symport, encoded by tdcC. Rhea 28886, 28885; MetaNetX MNXR104850.
- Sodium [extracellular space] + L-Threonine [extracellular space] → Sodium [cytosol] + L-Threonine [cytosol]. L-threonine  via sodium symport, encoded by sstT. MetaNetX MNXR104842.
- H+ [extracellular space] + Uracil [extracellular space] → H+ [cytosol] + Uracil [cytosol]. Uracil transport in via proton symport, encoded by uraA. Rhea 29242, 29239; MetaNetX MNXR105148.
- Urea [extracellular space] ⇌ Urea [cytosol]. Urea transport via facilitate diffusion, encoded by glpF. Rhea 32802, 32799; MetaNetX MNXR105156.
- H+ [extracellular space] + Uridine [extracellular space] → H+ [cytosol] + Uridine [cytosol]. Uridine transport in via proton symport, encoded by nupG or nupC. Rhea 29953, 29954; MetaNetX MNXR105166.
- H+ [extracellular space] + Uridine [extracellular space] ⇌ H+ [cytosol] + Uridine [cytosol]. Uridine transport in via proton symport, encoded by xapB. Rhea 29953, 29954; MetaNetX MNXR105166.
- ATP [cytosol] + H2O [cytosol] + L-Valine [extracellular space] → ADP [cytosol] + H+ [cytosol] + Phosphate [cytosol] + L-Valine [cytosol]. L-valine transport via ABC system, encoded by livG and livF and livJ and livH and livM. Rhea 29805, 29803; MetaNetX MNXR105187.
- H+ [extracellular space] + L-Valine [extracellular space] ⇌ H+ [cytosol] + L-Valine [cytosol]. L valine reversible transport via proton symport, encoded by brnQ. MetaNetX MNXR105188.
- Xanthine [extracellular space] ⇌ Xanthine [cytosol]. Xanthine reversible transport, no gene assigned. MetaNetX MNXR105226.
- H+ [extracellular space] + Xanthosine [extracellular space] ⇌ H+ [cytosol] + Xanthosine [cytosol]. Xanthosine transport in via proton symport, encoded by xapB. Rhea 28940, 28942; MetaNetX MNXR105246.
- Phosphoenolpyruvate [cytosol] + D-Sorbitol [extracellular space] → Pyruvate [cytosol] + D-Sorbitol 6-phosphate [cytosol]. D-sorbitol transport via PEP:Pyr PTS, encoded by srlE and ptsH and srlA and ptsI and srlB. MetaNetX MNXR104290.
- ATP [cytosol] + H2O [cytosol] + D-Xylose [extracellular space] → ADP [cytosol] + H+ [cytosol] + Phosphate [cytosol] + D-Xylose [cytosol]. D-xylose transport via ABC system, encoded by xylH and xylF and xylG. Rhea 29902, 29900; MetaNetX MNXR105268.
- H+ [extracellular space] + D-Xylose [extracellular space] → H+ [cytosol] + D-Xylose [cytosol]. D-xylose transport in via proton symport, encoded by xylE. Rhea 28959, 28960; MetaNetX MNXR105271.
- H+ [extracellular space] + L-Serine [extracellular space] ⇌ H+ [cytosol] + L-Serine [cytosol]. L serine reversible transport via proton symport, encoded by tdcC or sdaC. Rhea 28888, 28887; MetaNetX MNXR104352.
- Sodium [extracellular space] + L-Serine [extracellular space] → Sodium [cytosol] + L-Serine [cytosol]. L-serine via sodium symport, encoded by sstT. Rhea 29576, 29577; MetaNetX MNXR104346.
- ATP [cytosol] + H2O [cytosol] + Spermidine [extracellular space] → ADP [cytosol] + H+ [cytosol] + Phosphate [cytosol] + Spermidine [cytosol]. Spermidine transport via ABC system (EC 3.6.3.31), encoded by (ydcV and ydcU and ydcS and ydcT) or (potD and potC and potB and potA). Rhea 30000, 29999; MetaNetX MNXR104494.
- H+ [extracellular space] + Nitrite [extracellular space] ⇌ H+ [cytosol] + Nitrite [cytosol]. Nitrite transport in via proton symport, reversible, encoded by narK or nirC. MetaNetX MNXR101984.
- Nitrite [cytosol] + Nitrate [extracellular space] → Nitrite [extracellular space] + Nitrate [cytosol]. Nitrate transport in via nitrite antiport, encoded by narK or narU. Rhea 28746, 28743; MetaNetX MNXR101995.